BCR: pathway-derived functional interactions
Reactome functional interaction network. Organism: Homo sapiens.

BCR acts on [activation] RAC1, RHOA.
BCR acts on [catalysis] RAC2, STAT5A, STAT5B.
BCR is acted on by [expression control] GATA1, GATA2, HDAC2, IRF1, JUN, JUND, SPI1, SRF, STAT1, STAT2, TAL1, ZBTB33.
BCR is functionally linked, without direction, to [same complex, shared input] GAB2, GRB2, PIK3CA, PIK3R1, PLCG1.